Relations of Homo sapiens FAM9B in Comparative Toxicogenomics Database, through Pathway Commons
Gene-to-gene relations here were derived automatically, often by joining two papers through a shared chemical. They need not mean that one gene acts on the other.

FAM9B is affected by CGP 52608 [PMID 28238834]; propanal [PMID 26079696]; sodium arsenite [PMID 29301061]; valproic acid [PMID 29154799].
FAM9B is in a complex with RORA.